Ganglioside GalGal-GD1b(d18:0)
==============================

SwissLipids class SLM:000758452.
Synonyms: alpha-D-galactosyl-(1->3)-alpha-D-galactosyl-(1->3)-beta-D-galactosyl-(1->3)-N-acetyl-beta-D-galactosaminyl-(1->4)-[N-acetyl-alpha-neuraminosyl-(2->8)-N-acetyl-alpha-neuraminosyl-(2->3)]-beta-D-galactosyl-(1->4)-beta-D-glucosyl-(1<->1')-ceramide(d18:0)(2-)
Parent class: alpha-D-galactosyl-(1->3)-alpha-D-galactosyl-(1->3)-beta-D-galactosyl-(1->3)-N-acetyl-beta-D-galactosaminyl-(1->4)-[N-acetyl-alpha-neuraminosyl-(2->8)-N-acetyl-alpha-neuraminosyl-(2->3)]-beta-D-galactosyl-(1->4)-beta-D-glucosyl-(11')-ceramide(2-) 
Formula: C79H133N4O49R
SMILES: [C@@]1(O[C@]([C@@H]([C@H](C1)O)NC(C)=O)([C@@H]([C@@H](CO)O)O)[H])(C([O-])=O)O[C@@H]([C@H]([C@@]2(O[C@](O[C@H]3[C@H]([C@H](O[C@H]([C@@H]3O)O[C@@H]4[C@H](O[C@@H](OC[C@@H]([C@@H](CCCCCCCCCCCCCCC)O)NC(=O)*)[C@@H]([C@H]4O)O)CO)CO)O[C@H]5[C@@H]([C@H]([C@@H](O)[C@H](O5)CO)O[C@@H]6O[C@@H]([C@@H]([C@@H]([C@H]6O)O[C@H]7O[C@@H]([C@@H]([C@@H]([C@H]7O)O[C@H]8O[C@@H]([C@@H]([C@@H]([C@H]8O)O)O)CO)O)CO)O)CO)NC(C)=O)(C[C@H](O)[C@H]2NC(=O)C)C([O-])=O)[H])O)CO
ChEBI: CHEBI:141787
Lipid structures in the class: 85